MNXR202398: reaction in the MetaNetX namespace

Reaction: (6R)-L-erythro-5,6,7,8-tetrahydrobiopterin (MNXM1364259) [side 1] + a dicarboxylate (MNXM735802) [side 2] = (6R)-L-erythro-5,6,7,8-tetrahydrobiopterin (MNXM1364259) [side 2] + a dicarboxylate (MNXM735802) [side 1]
Mass and charge balanced. Transport between compartments.
Compounds:
- (6R)-L-erythro-5,6,7,8-tetrahydrobiopterin (MNXM1364259; chebi:59560), C9H15N5O3, charge 0, SMILES C[C@H](O)[C@H](O)[C@H]1CNC2=C(N1)C(=O)NC(N)=N2
- a dicarboxylate (MNXM735802; chebi:28965), C2O4*, charge -2, SMILES O=C([O-])[*]C(=O)[O-]

The same reaction in each source database:
- Rhea 76071: (6R)-L-erythro-5,6,7,8-tetrahydrobiopterin(out) + a dicarboxylate(in) = (6R)-L-erythro-5,6,7,8-tetrahydrobiopterin(in) + a dicarboxylate(out)
